Bushen Wenyang Huayu Decoction Targets TLR4/NFKB Mediated Autophagy to Treat Endometriosis Effectively
Bushen Wenyang Huayu Decoction Targets TLR4/NF-κB Mediated Autophagy to Treat Endometriosis Effectively. Ying Li, et al. Evid Based Complement Alternat Med. 2022;2022:4263417. PMC9699773, F6

Molecular mechanism diagram of the inhibitory effect of BWHD on EMs (by Figdraw). Note: the protein and mRNA expressions of autophagy-related genes Beclin-1 were activated and p62 was downregulated in EMs models; BWHD may play the function of alleviating autophagy by inhibiting the TRL4/NF-κB signaling pathway, thereby reducing the autophagy level, to achieve the purpose of ameliorating the progress of EMs. These results proved that there was an inhibition effect of BWHD on autophagy in EMs by regulating TLR4/NF-κB signaling pathway.

Possible Homo sapiens genes, matched automatically to the figure's text: TLR4, NFKB1, BECN1, GTF2H1, SQSTM1, KHDRBS1, NUP62, DCTN4
